# procollagen C-endopeptidase
EC 3.4.24.19
Class: Hydrolases > Acting on peptide bonds (peptidases) > Metalloendopeptidases
Also called: procollagen C-terminal proteinase; carboxyprocollagen peptidase; procollagen C-terminal peptidase; procollagen C-proteinase; procollagen carboxypeptidase; procollagen carboxy-terminal proteinase; procollagen peptidase

Reaction:
* Cleavage of the C-terminal propeptide at Ala!Asp in type I and II procollagens and at Arg!Asp in type III

Comment:
* A 100 kDa endopeptidase the activity of which is increased by Ca2+ and by an enhancer glycoprotein. In peptidase family M12 (astacin family)

Orthologs:
* bone morphogenetic protein 1 (BMP1, TLD, K05502): human BMP1

History:
* EC 3.4.24.19 created 1992

References:
* Hojima Y et al. Type I procollagen carboxyl-terminal proteinase from chick embryo tendons. Purification and characterization. J Biol Chem 260:15996-6003 (1985) PMID:3905801
* Kessler E and Adar R. Type I procollagen C-proteinase from mouse fibroblasts. Purification and demonstration of a 55-kDa enhancer glycoprotein. Eur J Biochem 186:115-21 (1989) PMID:2689170
